L-isoleucine biosynthesis in Escherichia coli O1:K1 / APEC

Class: Amino-acid biosynthesis

Sub-pathway: L-isoleucine from 2-oxobutanoate
Step 2 of 4: Ketol-acid reductoisomerase (NADP(+)), gene ilvC (Ecok1_37420), UniProt A1AHU6, EC 1.1.1.86
  (2R)-2,3-dihydroxy-3-methylbutanoate + NADP(+) = (2S)-2-acetolactate + NADPH + H(+) [RHEA:22068]
  (2R,3R)-2,3-dihydroxy-3-methylpentanoate + NADP(+) = (S)-2-ethyl-2-hydroxy-3-oxobutanoate + NADPH + H(+) [RHEA:13493]
  Cofactors: Mg(2+)
  Evidence for the pathway: by sequence model
Step 3 of 4: Dihydroxy-acid dehydratase, gene ilvD (Ecok1_37390), UniProt A1AHU3, EC 4.2.1.9
  (2R)-2,3-dihydroxy-3-methylbutanoate => 3-methyl-2-oxobutanoate + H2O [RHEA:24809]
  (2R,3R)-2,3-dihydroxy-3-methylpentanoate => (S)-3-methyl-2-oxopentanoate + H2O [RHEA:27694]
  Cofactors: [2Fe-2S] cluster, Mg(2+)
  Function: Functions in the biosynthesis of branched-chain amino acids. Catalyzes the dehydration of (2R,3R)-2,3-dihydroxy-3-methylpentanoate (2,3-dihydroxy-3-methylvalerate) into 2-oxo-3-methylpentanoate (2-oxo-3-methylvalerate) and of (2R)-2,3-dihydroxy-3-methylbutanoate (2,3-dihydroxyisovalerate) into 2-oxo-3-methylbutanoate (2-oxoisovalerate), the penultimate precursor to L-isoleucine and L-valine, respectively.
  Evidence for the pathway: by sequence model
